Flavin-dependent halogenase armH5 (gene ARMH5, UniProt A0A0U3C228, HMDBP12730)

Organism: Armillaria mellea
EC: 1.14.19.-
Specific function: Flavin-dependent halogenase involved in the biosynthesis of melleolides, a range of antifungal and phytotoxic polyketide derivatives composed of an orsellinic acid (OA) moiety esterified to various sesquiterpene alcohols. The halogenase catalyzes the transfer of a single chlorine atom to the melleolide backbone, resulting in a 6'-chloromelleolide product. The enzyme acts on free substrate and does not depend on carrier-protein-dependent acceptor molecules.
Domains: FAD_binding_3 (PF01494)

Associated metabolites:
Chlorine atom

Gene Ontology:
Molecular function: FAD binding; monooxygenase activity

References:
PMID 21376582, PMID 23864890, PMID 26952552, PMID 27592257, PMID 29614282, PMID 31488037, PMID 25746621, PMID 31746694, PMID 26655762